JAK-STAT signaling pathway
JAK-STAT and AKT pathway-coupled genes in erythroid progenitor cells through ontogeny. Vladan P Cokic, et al. J Transl Med. 2012;10:116-116. PMC3412720, F3

JAK-STAT signaling pathway. The expression of genes linked to JAK-STAT signaling pathway through ontogeny. (+p) phosphorylation, (−p) dephosphorylation, → stimulation, ⟂ inhibition, → translocation, ↓ decreased gene expression, ↑ increased gene expression.

Text mining of the figure suggests these Homo sapiens genes: STAM, IRF9, EPOR, PIM1, CREBBP, CISH, PTPN6, MYC, CSF3R, CCND2, CCND3, CSF2RB, SPRED2, SPRY1
